Col6a1 mouse PMID:24277578
Organism: Mus musculus
Type: Gene Ontology causal activity model

Activities:
1. activity of Col6a1 [mutant phenotype: PMID 24277578]
   occurs in: peripheral nervous system [PMID 24277578]
   is causally upstream of or within myelination in peripheral nervous system [mutant phenotype: PMID 24277578]

2. activity of Col6a1 [mutant phenotype: PMID 24277578]
   occurs in: peripheral nervous system [PMID 24277578]
   is causally upstream of or within nervous system process [mutant phenotype: PMID 24277578]

3. activity of Col6a1 [mutant phenotype: PMID 24277578]
   occurs in: peripheral nervous system [PMID 24277578]
   is causally upstream of or within response to pain [mutant phenotype: PMID 24277578]

4. activity of Col6a1 [mutant phenotype: PMID 24277578]
   occurs in: peripheral nervous system [PMID 24277578]
   is causally upstream of or within transmission of nerve impulse [mutant phenotype: PMID 24277578]

5. activity of Col6a1 [mutant phenotype: PMID 24277578]
   occurs in: peripheral nervous system [PMID 24277578]
   is causally upstream of or within gene expression [mutant phenotype: PMID 24277578]

6. activity of Col6a1 [mutant phenotype: PMID 24277578]
   is causally upstream of or within peripheral nervous system development [mutant phenotype: PMID 24277578]

Gene products: Col6a1